Organism: Lactococcus lactis subsp. lactis (strain IL1403) (Streptococcus lactis)

Sub-pathway: dUMP from dCTP (dUTP route)
Step 2 of 2: Deoxyuridine 5'-triphosphate nucleotidohydrolase, gene dut (LL0176), UniProt Q9CJ30, EC 3.6.1.23
  dUTP + H2O = dUMP + diphosphate + H(+) [RHEA:10248]
  Cofactors: Mg(2+)

Pathway: dUMP biosynthesis (pyrimidine metabolism) in Lactococcus lactis subsp. lactis (strain IL1403) (Streptococcus lactis).
